MNXR111140: lycopene hydro-lyase (1-hydroxy-1,2-dihydrolycopene-forming)

Reaction: rhodopin (MNXM1338) = all-trans-lycopene (MNXM1364638) + H2O (WATER)
Mass and charge balanced.
Compounds:
- rhodopin (MNXM1338; chebi:35331), C40H58O, charge 0, SMILES CC(C)=CCC/C(C)=C/C=C/C(C)=C/C=C/C(C)=C/C=C/C=C(C)/C=C/C=C(C)/C=C/C=C(\C)CCCC(C)(C)O
- all-trans-lycopene (MNXM1364638; chebi:15948), C40H56, charge 0, SMILES CC(C)=CCC/C(C)=C/C=C/C(C)=C/C=C/C(C)=C/C=C/C=C(C)/C=C/C=C(C)/C=C/C=C(\C)CCC=C(C)C
- H2O (WATER; mnx:WATER), H2O, charge 0, SMILES [H]O[H]
EC numbers: 4.2.1.131 (carotenoid 1,2-hydratase)

The same reaction in each source database:
- KEGG R07519 (lycopene hydro-lyase (1-hydroxy-1,2-dihydrolycopene-forming)): Lycopene + H2O <=> 1-Hydroxy-1,2-dihydrolycopene
- MetaCyc RXN-10643: rhodopin <= all-trans-lycopene + H2O
- Rhea 31607: rhodopin = all-trans-lycopene + H2O
- SABIO-RK 15627: H2O + Lycopene = 1-Hydroxylycopene
- ModelSEED rxn07350 (lycopene hydro-lyase (1-hydroxy-1,2-dihydrolycopene-forming); CrtC; R07519; carotenoid 1,2-hydratase): H2O + Lycopene = Rhodopin
